Relations of Homo sapiens CDKL2 in HumanCyc, through Pathway Commons
The pairs below are inferred automatically from reactions and complexes. Any citations are for those, not for the pair itself.

CDKL2 catalyses a step that follows the step catalysed by OGA [PMID 11788610].